Pathway figure: Flavoenzyme CrmK-mediated substrate recycling in caerulomycin biosynthesis †Electronic supplementary information (ESI) available: The experimental procedures, materials, and characterization of compounds. See DOI: 10.1039/c6sc00771f
Paper: Flavoenzyme CrmK-mediated substrate recycling in caerulomycin biosynthesis †Electronic supplementary information (ESI) available: The experimental procedures, materials, and characterization of compounds. See DOI: 10.1039/c6sc00771f . Yiguang Zhu, et al. Chem Sci. 2016 Aug 1;7(8):4867-4874. PMC6016722, Fig. 1

Caption: . The proposed biosynthetic pathway for CRM A 1 and chemical structure for collismycin A.
